MNXR144607: isoflavone,NADPH:oxygen oxidoreductase (2'-hydroxylating)

Reaction: pseudobaptigenin + O2 + NADPH = NADP(+) + (3R,4R)-7,2'-dihydroxy-4'-methoxyisoflavanol + H2O
Not balanced or not checked.
Compounds:
- pseudobaptigenin (MNXM3346; chebi:78327), C16H9O5, charge -1, SMILES O=C1C(C2=CC3=C(C=C2)OCO3)=COC2=CC([O-])=CC=C12
- O2 (MNXM735438; chebi:15379), O2, charge 0, SMILES O=O
- NADPH (MNXM738702; chebi:57783), C21H26N7O17P3, charge -4, SMILES NC(=O)C1=CN([C@@H]2O[C@H](COP(=O)([O-])OP(=O)([O-])OC[C@H]3O[C@@H](N4C=NC5=C4N=CN=C5N)[C@H](OP(=O)([O-])[O-])[C@@H]3O)[C@@H](O)[C@H]2O)C=CC1
- NADP(+) (MNXM5; chebi:58349), C21H25N7O17P3, charge -3, SMILES NC(=O)C1=CC=C[N+]([C@@H]2O[C@H](COP(=O)([O-])OP(=O)([O-])OC[C@H]3O[C@@H](N4C=NC5=C4N=CN=C5N)[C@H](OP(=O)([O-])[O-])[C@@H]3O)[C@@H](O)[C@H]2O)=C1
- (3R,4R)-7,2'-dihydroxy-4'-methoxyisoflavanol (MNXM739657; chebi:72646), C16H16O5, charge 0, SMILES COC1=CC(O)=C([C@@H]2COC3=CC(O)=CC=C3[C@@H]2O)C=C1
- H2O (WATER; mnx:WATER), H2O, charge 0, SMILES [H]O[H]
EC numbers: 1.14.13.53 (Transferred entry: 1.14.14.89); 1.14.13.89 (Transferred entry: 1.14.14.90)

The same reaction in each source database:
- ModelSEED rxn07560 (isoflavone,NADPH:oxygen oxidoreductase (2'-hydroxylating); R07746): NADPH + O2 + H+ + Pseudobaptigenin = H2O + NADP + DMI
